RPGRIP1L: pathway-derived functional interactions
Reactome functional interaction network. Organism: Homo sapiens.

- RPGRIP1L acts on [activation] GLI1, GLI2, GLI3, SUFU.
- RPGRIP1L acts on [catalysis] RAB8A.
- RPGRIP1L is acted on by [activation] SEPTIN2.
- RPGRIP1L is functionally linked, without direction, to [same complex, shared input] ACTR1A, AHI1, AKAP9, ALMS1, B9D1, B9D2, C2CD3, CC2D2A, CDK1, CDK5RAP2, CEP131, CEP135, CEP152, CEP162, CEP164, CEP192, CEP250, CEP290, CEP41, CEP43, CEP57, CEP63, CEP70, CEP72, CEP76, CEP78, CEP83, CEP89, CETN2, CKAP5, CLASP1, CNTRL, CPAP, CSNK1D, CSNK1E, DCTN1, DCTN2, DCTN3, DYNC1H1, DYNC1I2, DYNLL1, FBF1, HAUS1, HAUS2, HAUS3, HAUS4, HAUS5, HAUS6, HAUS7, HAUS8, HSP90AA1, IQCB1, KIF24, MAPRE1, MARK4, MKS1, NDE1, NEDD1, NEK2, NINL, ODF2, OFD1, PAFAH1B1, PCM1, PCNT, PLK1, PLK4, PPP2R1A, PRKACA, PRKAR2B, RAB11A, RAB3IP, SCLT1, SDCCAG8, SFI1, SSNA1, TCTN1, TCTN2, TCTN3, TMEM216, TMEM67, TTBK2, TUBA1A, TUBA4A, TUBB, TUBB4A, TUBB4B, TUBG1, YWHAE, YWHAG.
- RPGRIP1L is functionally linked, without direction, to [same complex] NPHP1, NPHP4.
- RPGRIP1L is functionally linked, without direction, to [same reaction] DYNC2H1, FUZ, IFT122, IFT172, IFT52, IFT57, IFT88, INTU, KIF3A, KIF7, TTC21B.